Pathway figure: Models of the Hippo pathway in Drosophila and mammals
Paper: The Hippo–YAP pathway in organ size control and tumorigenesis: an updated version. Bin Zhao, et al. Genes Dev. 2010 May 1;24(9):862-874. PMC2861185, F2
Automatic matches of the figure's words to Drosophila melanogaster gene names (unchecked): lt, dco, Mer, kibra, yki, sav, wts, Taz, CycE, sd, hth, tsh

Caption: Models of the Hippo pathway in Drosophila and mammals. In Drosophila, Fat protocadherin may initiate the Hippo pathway signal in response to Ds binding, and is modulated by binding of Lft and phosphorylation by Dco (; ; ). Fat may inhibit a nonconventional myosin Dachs, which represses Wts protein levels (). Fat may also activate Ex with an unknown mechanism (; ; ; ). Mer and Ex also activate the Hippo pathway (). They may form a complex with Hpo and Sav (). Kibra interacts with both Mer and Ex, and may also be in the complex (). Hpo kinase interacts with and phosphorylates a scaffold protein, Sav (). Together, they phosphorylate and activate Wts kinase and its associated protein, Mats (). Wts phosphorylates a transcription coactivator, Yki, on three sites (). Phosphorylation of Yki S168 induces 14–3–3 binding and cytoplasmic retention (). Yki may also be retained in the cytoplasm by physical interaction with Ex, Wts, and Hpo (; ). When Yki is relieved from inhibition and gets into the nucleus, it binds and activates a transcription factor, Sd, to induce cycE, diap1, and ex expression (; ; ). Yki induces bantam microRNA through Hth and Tsh (). In mammals, functional significance of Fat and Ex homologs are not clear. However, Mer may still activate the Hippo pathway (). RASSF, a subgroup of Ras effector proteins, may also activate Mst1/2 (Hpo homolog) (). Relationships between Hpo, Sav, Wts, and Mats are basically conserved in mammalian Mst1/2, Sav1 (Sav homolog), Lats1/2 (Wts homolog), and Mob (Mats homolog). Lats1/2 phosphorylates YAP on five conserved HXRXXS motifs (four on TAZ) (). Dependent on cell context, there may exist another YAP kinase in response to Mst1/2 and another Lats1/2 kinase (). S127 (S89 in TAZ) phosphorylation-dependent 14–3–3 binding and cytoplasmic retention are conserved in YAP/TAZ (; ). YAP is also inhibited by S381 phosphorylation, which primes CK1δ/ɛ phosphorylation of S384, and S387 finally leads to SCFβ-TRCP-mediated ubiquitination and degradation (). Sd homologs, TEADs, are major YAP target transcription factors. They mediate expression of CTGF, Gli2, and many other target genes (). AREG is induced by YAP through an unidentified transcription factor (). YAP and TAZ also bind Smad1 and Smad2/3 to activate expression of TGF-β and BMP target genes, respectively, to maintain stem cell pluripotency (; ).
